MNXR202736: reaction in the MetaNetX namespace

Reaction: N(6)-methyl-L-lysyl-[histone] + acetyl-CoA = N(6)-acetyl-N(6)-methyl-L-lysyl-[histone] + CoA
Not balanced or not checked.
Compounds:
- N(6)-methyl-L-lysyl-[histone] (MNXM1091323; rheaG:9846)
- acetyl-CoA (MNXM1104266; chebi:57288), C23H34N7O17P3S, charge -4, SMILES CC(=O)SCCNC(=O)CCNC(=O)[C@H](O)C(C)(C)COP(=O)([O-])OP(=O)([O-])OC[C@H]1O[C@@H](N2C=NC3=C2N=CN=C3N)[C@H](O)[C@@H]1OP(=O)([O-])[O-]
- N(6)-acetyl-N(6)-methyl-L-lysyl-[histone] (MNXM1563426; rheaG:18984)
- CoA (MNXM727276; chebi:57287), C21H32N7O16P3S, charge -4, SMILES CC(C)(COP(=O)([O-])OP(=O)([O-])OC[C@H]1O[C@@H](N2C=NC3=C2N=CN=C3N)[C@H](O)[C@@H]1OP(=O)([O-])[O-])[C@@H](O)C(=O)NCCC(=O)NCCS

The same reaction in each source database:
- Rhea 77775: N(6)-methyl-L-lysyl-[histone] + acetyl-CoA = N(6)-acetyl-N(6)-methyl-L-lysyl-[histone] + CoA + H(+)
